glucose and glucose-1-phosphate degradation

Organisms with evidence: Escherichia coli K-12 substr. MG1655
Source: MetaCyc

Reactions in order:
1. H2O + α-D-glucopyranose 1-phosphate => phosphate + D-glucopyranose (EC 3.1.3.10; GLUCOSE-1-PHOSPHAT-RXN)
   enzyme: α-D-glucose-1-phosphate phosphatase [Escherichia coli], encoded by yihX (b3885); cofactors: Mg2+; located in cytosol
   enzyme: glucose-1-phosphatase [Escherichia coli], encoded by agp (b1002); located in periplasm (sensu Gram-negative Bacteria)
2. a ubiquinone + D-glucopyranose [out] => an ubiquinol + D-glucono-1,5-lactone [out] (EC 1.1.5.2; RXN0-6373)
   enzyme: glucose dehydrogenase [Escherichia coli], encoded by gcd (b0124); cofactors: ubiquinone-8, pyrroloquinoline quinone, Mg2+; inhibited by L-xylose (competitive), D-arabinose (competitive), β-L-ribofuranse (competitive), α-D-lyxopyranose (competitive); located in periplasm (sensu Gram-negative Bacteria), inner membrane (sensu Gram-negative Bacteria)
   enzyme: D-glucose dehydrogenase, gene not recorded (protein quinoprotein glucose dehydrogenase); cofactors: pyrroloquinoline quinone; inhibited by 1,4-benzoquinone
3. D-glucono-1,5-lactone + H2O => H+ + D-gluconate (EC 3.1.1.17; GLUCONOLACT-RXN; spontaneous)
   enzyme: gluconolactonase, gene not recorded; inhibited by EDTA
   enzyme: gluconolactonase [Zymomonas mobilis], encoded by gnl (ZMO1649)
4. D-glucopyranose + ATP => D-glucopyranose 6-phosphate + ADP + H+ (EC 2.7.1.1, 2.7.1.2; GLUCOKIN-RXN)
   enzyme: glucokinase [Streptococcus mutans], encoded by glk (Q8DVE8); activated by Co2+ (allosteric), Mn2+ (allosteric); inhibited by β-D-glucose 6-phosphate (competitive), ADP (noncompetitive)
   enzyme: D-glucopyranose 6-kinase [Homo sapiens], encoded by HK3 (P52790), HK1 (P19367); located in membrane
   enzyme: glucokinase [Escherichia coli], encoded by glk (b2388); inhibited by D-glucosamine, phosphoenolpyruvate (competitive); located in cytosol
   enzyme: hexokinase [Arabidopsis thaliana], encoded by HXK2 (At2g19860), HXK1 (At4g29130)
   enzyme: glucokinase [Saccharomyces cerevisiae], encoded by GLK1 (YCL040W)
   enzyme: glucokinase [Thermotoga maritima], encoded by glk (TM_1469); activated by Co2+ (allosteric), Mn2+ (allosteric), Mg2+ (allosteric)
   enzyme: ATP:D-glucose 6-phosphotransferase [Nicotiana tabacum], encoded by Hxk2 (Q6Q8A5); located in chloroplast stroma
   enzyme: D-glucopyranose 6-kinase [Homo sapiens], encoded by HK2 (P52789); located in mitochondrial outer membrane
   enzyme: α-D-glucopyranose 6-kinase [Homo sapiens], encoded by HK2 (P52789); located in mitochondrial outer membrane
   enzyme: glucokinase [Homo sapiens], encoded by GCK (P35557)
   enzyme: α-D-glucopyranose 6-kinase [Homo sapiens], encoded by HK3 (P52790), HK1 (P19367); located in membrane
   enzyme: glucokinase [Giardia intestinalis], encoded by GL50803_8826 (E2RU42); inhibited by ADP (competitive), β-D-glucose 6-phosphate (competitive)
   enzyme: glucokinase [Bacillus subtilis], encoded by glcK (BSU24850); located in cytosol
   follows step 1
5. α-D-glucopyranose 1-phosphate <=> D-glucopyranose 6-phosphate (EC 5.4.2.2; PHOSPHOGLUCMUT-RXN)
   enzyme: phosphoglucomutase [Saccharomyces cerevisiae], encoded by PGM2 (YMR105C); inhibited by Li+
   enzyme: phosphoglucomutase [Homo sapiens], encoded by PGM2 (MSTP006)
   enzyme: phosphoglucomutase [Arabidopsis thaliana], encoded by PGM (At5g51820)
   enzyme: phosphoglucomutase [Saccharomyces cerevisiae], encoded by PGM1 (YKL127W)
   enzyme: α-phosphoglucomutase [Bacillus subtilis], encoded by pgcA (BSU09310)
   enzyme: phosphoglucomutase [Pseudomonas aeruginosa], encoded by algC (PA5322); cofactors: Mg2+
   enzyme: α-phosphoglucomutase, gene not recorded (protein StpPGM)
   enzyme: phosphoglucomutase [Homo sapiens], encoded by PGM2 (MSTP006); activated by Mg2+ (allosteric)
   enzyme: phosphoglucomutase [Escherichia coli], encoded by pgm (b0688); cofactors: Mg2+; activated by α-glucose 1,6-bisphosphate, L-cysteine; inhibited by acetyl-CoA (noncompetitive), GTP (noncompetitive), Be2+, p-chloromercuribenzoate, α-glucose 1,6-bisphosphate (competitive), Mn2+, Fe2+, dTDP (noncompetitive), α-D-glucopyranose 1-phosphate (competitive), Cu+, coenzyme A (noncompetitive), Al3+; located in cytosol
   enzyme: phosphoglucomutase [Mycobacterium tuberculosis], encoded by pgmA (I6Y2G3); inhibited by β-D-fructose 2,6-bisphosphate (competitive); located in cytosol
   enzyme: phosphoglucomutase [Homo sapiens], encoded by PGM1 (P36871); cofactors: Mg2+; located in cytoplasm
   enzyme: phosphoglucomutase [Bifidobacterium longum], encoded by pgmA
   enzyme: phosphoglucomutase [Lactococcus lactis], encoded by pgmA
   enzyme: phosphoglucomutase [Solanum tuberosum], encoded by pgm II
   enzyme: phosphoglucomutase [Yersinia enterocolitica (type O:8)], encoded by pgm (A1JQP9)

Genes (23): yihX, agp, gcd, gnl, glk, HK3, HK1, HXK2, GLK1, Hxk2, HK2, GCK, GL50803_8826, HXK1, glcK, PGM2, PGM, PGM1, pgcA, algC, pgm, pgmA, pgm II

Identifier: GLUCOSE1PMETAB-PWY
Pathway class: Sugar Degradation
Linked pathways: α-D-glucopyranose 1-phosphate -> glycogen degradation I -> D-galactose degradation I (Leloir pathway)
Expected taxonomic range: Archaea; Eukaryota; Bacteria
References: PMID 21220783, 7012137, 7966338, 1856235, 14882337, 4625870, 12782623, 19028900, 9023215, 4711601, 1648777, 14275652, 20215780, 12179957, 3926746

Summary:
General Background

It is well known that Escherichia coli can use glucose as a sole source of carbon and energy. The D isomer of glucose is widely found in nature and the β-D-glucopyranose anomer is predominant in aqueous solution [Franks87]. Exogenous β-D-glucopyranose enters the cell through outer membrane porins and is then actively transported into the cell via the inner membrane phosphotransferase system (PTS) which transforms it into β-D-glucose 6-phosphate as it crosses the cell membrane. β-D-glucose 6-phosphate is also produced biosynthetically during gluconeogenesis. β-D-glucose 6-phosphate is one of the basic precursor metabolites for biosynthetic pathways. It is also a substrate for the central degradative pathways glycolysis and the pentose phosphate cycle.

Escherichia coli can also grow on exogenously supplied glucose-1-phosphate (minimal medium containing glucose 1-phosphate) as sole carbon source [PMID 1648777]. Endogenous α-D-glucopyranose 1-phosphate is an intermediate in the metabolism of glycogen and D-galactose. It is a building block for the sugar nucleotide UDP-α-D-glucose, which is used in some biosynthetic pathways. Reviewed by Mayer, C. and W. Boos in [ECOSAL] (see below).

About This Pathway

The dashed line connecting D-glucose with β-D-glucopyranose is meant to show that the pathway is possible, but incompletely defined. The anomeric form (α or β) of the D-glucose product of EC 3.1.3.10 is not specified by the EC and it was not found in the literature for the indicated phosphatases. However, if α-D-glucopyranose is produced, it may either spontaneously convert to β-D-glucopyranose, or Escherichia coli aldose-1-epimerase (mutarotase, EC 5.1.3.3) could convert it to β-D-glucopyranose [PMID 7966338] and in [PMID 4711601].

Substrates β-D-glucopyranose and α-D-glucopyranose 1-phosphate may be derived from exogenous sources, or endogenously produced, as indicated by the input pathway links. In general, the ability to utilize sugars and their modes of utilization are strain-dependent in Escherichia coli.

Exogenous β-D-glucopyranose uptake via the PTS curbs the utilization of other exogenous sugars, which is known as the glucose effect. This effect is lost if β-D-glucopyranose becomes limiting. Under these conditions β-D-glucopyranose can also enter the cell without phosphorylation, via outer membrane porins and the Mgl ABC transporter (not shown).

Endogenous β-D-glucopyranose can be produced by pathways for the degradation of glucose-containing disaccharides such as maltose (see pathway glycogen degradation I) α,α-trehalose, α-lactose and melibiose, as shown in the pathway links. In contrast to exogenous β-D-glucopyranose which is phosphorylated by the PTS, endogenous β-D-glucopyranose is phosphorylated by glucokinase before entering central metabolism, as shown in the pathway links (in [PMID 9023215]). More recently, a role for glucokinase and glucose in a complex regulatory mechanism for maltose utilization involving Glk, MalT, Mlc and PtsG has been proposed [PMID 19028900].

It is possible that high levels of β-D-glucopyranose could accumulate inside the cell under certain conditions. It has been shown that the maltose acetyltransferase product of gene maa efficiently acetylates both maltose and β-D-glucopyranose (not shown). Evidence suggests that acetylation could be a detoxification mechanism in which acetylated β-D-glucopyranose diffuses from the cell [PMID 7012137, 1856235].

There is evidence that β-D-glucopyranose can be oxidized to D-glucono-1,5-lactone (glucono-δ-lactone) by inner membrane glucose dehydrogenase. However, the fate of the D-glucono-1,5-lactone remains unclear. It has been reported that membrane vesicles from glucose-grown Escherichia coli oxidized glucose to gluconate in the presence of pyrroloquinoline quinone, a cofactor for glucose dehydrogenase [PMID 3926746]. A gluconolactonase (EC 3.1.1.17) has been partially characterized in Escherichia coli, but its D-gluconate product was not specifically identified [PMID 4625870] and no gene encoding this enzyme has been identified. D-gluconate can be degraded by a glucose utilization pathway that was described early [PMID 14882337], as shown in the pathway link. In addition, more recent work suggested possible excretion of D-gluconate although this compound was not specifically identified [PMID 20215780].

α-D-glucopyranose 1-phosphate is reversibly converted by phosphoglucomutase to α-D-glucose 6-phosphate. α-D-glucopyranose 1-phosphate is used in glycogen biosynthesis (see glycogen biosynthesis I (from ADP-D-Glucose)) and is produced during glycogen degradation (see glycogen degradation I). α-D-glucose 6-phosphate may spontaneously convert to β-D-glucose 6-phosphate in the physiological pH range [PMID 14275652]. In addition, a glucose-6-phosphate 1-epimerase had been identified in Escherichia coli ATCC 9637 that could catalyze this production of β-D-glucose 6-phosphate.

Several phosphatases may catalyze the production of D-glucose (anomeric form unspecified) from α-D-glucopyranose 1-phosphate. The product of gene agp is a periplasmic enzyme that scavenges glucose and allows Escherichia coli to grow with glucose-1-phosphate as sole carbon source [PMID 1648777] and in [PMID 12782623].

Reviewed in Mayer, C. and W. Boos (2005) "Hexose/Pentose and Hexitol/Pentitol Metabolism." EcoSal module 3.4.1 [ECOSAL].
